Pathway figure: Cell communication analysis results for integrated choroid plexus and brain parenchyma cell types
Paper: Dysregulation of brain and choroid plexus cell types in severe COVID-19. Andrew C. Yang, et al. Nature. ;595(7868):565-571. PMC8400927, F10
Possible Homo sapiens genes, matched automatically to the figure's text: NRGN, VIP, SV2C, SST
Possible Mus musculus genes, matched automatically to the figure's text: epi, Nrgn, Vip, Sv2c, Sst, Pv

Caption: Circle plot showing the number of statistically significant intercellular signalling interactions for total signalling (over 30 ligand–receptor pathways) and the complement family of molecules in control individuals (non-viral and influenza) compared to patients with COVID-19 (permutation test, CellChat; n = 8 control, including influenza; n = 8 COVID-19 for cortex; and n = 7 control, including influenza; n = 7 COVID-19 for choroid plexus). Each circle (colour) represents one cell type, and edges connecting circles represent significant intercellular signalling inferred between those cell types. Circles and edges were normalized and scaled to display relative sizes, with the former proportional to the number of cells from a given cell type and the latter according to the inferred strength of signalling. Cell type labels correspond to signalling pathway increased in COVID-19.
